Cyclosporine (part 6 of 7)
Homo sapiens, Comparative Toxicogenomics Database, MeSH D016572

- Cyclosporine inhibits the reaction [SLCO1B3 protein results in increased uptake of fluorescein-methotrexate] (PMID 38280639)
- Cyclosporine inhibits the reaction [SLCO1B3 protein results in increased uptake of Mesalamine] (PMID 21430235)
- Cyclosporine inhibits the reaction [SLCO1B3 protein results in increased uptake of Sulfobromophthalein] (PMID 21430235)
- Cyclosporine inhibits the reaction [SLCO2B1 protein results in increased uptake of Mesalamine] (PMID 21430235)
- Cyclosporine inhibits the reaction [SLCO2B1 protein results in increased uptake of Quercetin] (PMID 24947867)
- Cyclosporine inhibits the reaction [SLCO2B1 protein results in increased uptake of Sulfobromophthalein] (PMID 21430235)
- Cyclosporine promotes the reaction [SLCO3A1 protein results in increased uptake of Fluorescein] (PMID 28887287)
- Cyclosporine promotes the reaction [SLCO3A1 protein results in increased uptake of simvastatin acid] (PMID 28887287)
- Cyclosporine results in increased expression of and results in increased stability of SNAI1 protein (PMID 22416070)
- [Cyclosporine co-treated with Glycochenodeoxycholic Acid co-treated with Deoxycholic Acid co-treated with Chenodeoxycholic Acid co-treated with Glycodeoxycholic Acid co-treated with Glycocholic Acid] results in increased expression of SOD2 mRNA (PMID 32152650)
- [Glycochenodeoxycholic Acid co-treated with Deoxycholic Acid co-treated with Chenodeoxycholic Acid co-treated with Glycodeoxycholic Acid co-treated with Glycocholic Acid co-treated with Cyclosporine] results in decreased expression of SORL1 mRNA (PMID 33819548)
- [Cyclosporine co-treated with Glycochenodeoxycholic Acid co-treated with Deoxycholic Acid co-treated with Chenodeoxycholic Acid co-treated with Glycodeoxycholic Acid co-treated with Glycocholic Acid] results in increased expression of SQSTM1 mRNA (PMID 32152650)
- Cyclosporine inhibits the reaction [quinone results in decreased expression of SQSTM1 protein] (PMID 29567065)
- [Glycochenodeoxycholic Acid co-treated with Deoxycholic Acid co-treated with Chenodeoxycholic Acid co-treated with Glycodeoxycholic Acid co-treated with Glycocholic Acid co-treated with Cyclosporine] results in decreased expression of SREBF1 mRNA (PMID 33819548)
- [Glycochenodeoxycholic Acid co-treated with Deoxycholic Acid co-treated with Chenodeoxycholic Acid co-treated with Glycodeoxycholic Acid co-treated with Glycocholic Acid co-treated with Cyclosporine] results in increased expression of SRP72 mRNA (PMID 33819548)
- [Cyclosporine co-treated with Glycochenodeoxycholic Acid co-treated with Deoxycholic Acid co-treated with Chenodeoxycholic Acid co-treated with Glycodeoxycholic Acid co-treated with Glycocholic Acid] results in increased expression of STIP1 mRNA (PMID 32152650)
- Cyclosporine promotes the reaction [SULT1C3 protein results in increased sulfation of and results in increased activity of and results in increased susceptibility to Tolvaptan] (PMID 26660633)
- [Cyclosporine co-treated with Glycochenodeoxycholic Acid co-treated with Deoxycholic Acid co-treated with Chenodeoxycholic Acid co-treated with Glycodeoxycholic Acid co-treated with Glycocholic Acid] results in decreased expression of SULT2A1 mRNA (PMID 32152650)
- [Cyclosporine results in decreased activity of SULT2A1 protein] which results in increased abundance of Lithocholic Acid (PMID 26198044)
- [Cyclosporine co-treated with Cholic Acids] affects the expression of SYVN1 mRNA (PMID 27344345)
- [Cyclosporine co-treated with Tacrolimus] inhibits the reaction [4-(4-fluorophenyl)sulfonyl-5-methylthio-2-phenyloxazole affects the localization of TFEB protein] (PMID 29650965)
- [Glycochenodeoxycholic Acid co-treated with Deoxycholic Acid co-treated with Chenodeoxycholic Acid co-treated with Glycodeoxycholic Acid co-treated with Glycocholic Acid co-treated with Cyclosporine] results in increased expression of TFPI mRNA (PMID 33819548)
- Ramipril inhibits the reaction [Cyclosporine results in increased expression of TGFB1 mRNA] (PMID 12352326)
- [Cyclosporine co-treated with Cholic Acids] affects the expression of TIMP2 mRNA (PMID 27344345)
- Cyclosporine results in increased expression of and affects the localization of TJP1 protein (PMID 40024757)
- [Glycochenodeoxycholic Acid co-treated with Deoxycholic Acid co-treated with Chenodeoxycholic Acid co-treated with Glycodeoxycholic Acid co-treated with Glycocholic Acid co-treated with Cyclosporine] results in decreased expression of TJP2 mRNA (PMID 33819548)
- [Glycochenodeoxycholic Acid co-treated with Deoxycholic Acid co-treated with Chenodeoxycholic Acid co-treated with Glycodeoxycholic Acid co-treated with Glycocholic Acid co-treated with Cyclosporine] results in increased expression of TLR4 mRNA (PMID 33819548)
- Cyclosporine inhibits the reaction [enterotoxin A, Staphylococcal results in increased expression of TNF protein] (PMID 1371491)
- Cyclosporine inhibits the reaction [lipopolysaccharide, E coli O55-B5 results in increased secretion of TNF protein] (PMID 36416909)
- Cyclosporine inhibits the reaction [Lipopolysaccharides results in increased expression of TNF protein] (PMID 11169223)
- Cyclosporine inhibits the reaction [[N-Formylmethionine Leucyl-Phenylalanine co-treated with TNF protein] results in increased abundance of Superoxides] (PMID 11121130)
- Cyclosporine inhibits the reaction [[Tetradecanoylphorbol Acetate co-treated with Calcimycin] results in increased expression of TNF protein] (PMID 1371491)
- Cyclosporine inhibits the reaction [TNF protein results in decreased metabolism of Oxygen] (PMID 19744167)
- [Glycochenodeoxycholic Acid co-treated with Deoxycholic Acid co-treated with Chenodeoxycholic Acid co-treated with Glycodeoxycholic Acid co-treated with Glycocholic Acid co-treated with Cyclosporine] results in increased expression of TNFRSF10A mRNA (PMID 33819548)
- Cyclosporine inhibits the reaction [[Tetradecanoylphorbol Acetate co-treated with Calcimycin] results in increased expression of TNFSF10 protein] (PMID 21603612)
- [Glycochenodeoxycholic Acid co-treated with Deoxycholic Acid co-treated with Chenodeoxycholic Acid co-treated with Glycodeoxycholic Acid co-treated with Glycocholic Acid co-treated with Cyclosporine] results in decreased expression of TNFSF10 mRNA (PMID 33819548)
- [1-Methyl-4-phenylpyridinium co-treated with Cyclosporine] results in increased expression of TOMM20 protein (PMID 36078115)
- Cyclosporine inhibits the reaction [Reactive Oxygen Species affects the localization of TP53 protein] (PMID 26884717)
- Cyclosporine inhibits the reaction [sodium arsenite results in increased expression of TP53 mRNA] (PMID 28703385)
- U 0126 inhibits the reaction [Cyclosporine results in increased expression of TXNIP protein] (PMID 22147139)
- [Cyclosporine co-treated with Cholic Acids] affects the expression of TXNRD1 mRNA (PMID 27344345)
- [Cyclosporine co-treated with Arsenic Trioxide] results in decreased expression of TYMS protein (PMID 36100036)
- [Glycochenodeoxycholic Acid co-treated with Deoxycholic Acid co-treated with Chenodeoxycholic Acid co-treated with Glycodeoxycholic Acid co-treated with Glycocholic Acid co-treated with Cyclosporine] results in increased expression of UBA5 mRNA (PMID 33819548)
- [Cyclosporine co-treated with Glycochenodeoxycholic Acid co-treated with Deoxycholic Acid co-treated with Chenodeoxycholic Acid co-treated with Glycodeoxycholic Acid co-treated with Glycocholic Acid] results in increased expression of UBE2K mRNA (PMID 32152650)
- [Glycochenodeoxycholic Acid co-treated with Deoxycholic Acid co-treated with Chenodeoxycholic Acid co-treated with Glycodeoxycholic Acid co-treated with Glycocholic Acid co-treated with Cyclosporine] results in decreased expression of UGP2 mRNA (PMID 33819548)
- [Glycochenodeoxycholic Acid co-treated with Deoxycholic Acid co-treated with Chenodeoxycholic Acid co-treated with Glycodeoxycholic Acid co-treated with Glycocholic Acid co-treated with Cyclosporine] results in decreased expression of UGT2B15 mRNA (PMID 33819548)
- [Cyclosporine co-treated with Glycochenodeoxycholic Acid co-treated with Deoxycholic Acid co-treated with Chenodeoxycholic Acid co-treated with Glycodeoxycholic Acid co-treated with Glycocholic Acid] results in decreased expression of UGT2B4 mRNA (PMID 32152650)
- [Cyclosporine co-treated with Glycochenodeoxycholic Acid co-treated with Deoxycholic Acid co-treated with Chenodeoxycholic Acid co-treated with Glycodeoxycholic Acid co-treated with Glycocholic Acid] results in increased expression of USP14 mRNA (PMID 32152650)
- [Cyclosporine co-treated with Glycochenodeoxycholic Acid co-treated with Deoxycholic Acid co-treated with Chenodeoxycholic Acid co-treated with Glycodeoxycholic Acid co-treated with Glycocholic Acid] results in increased expression of VCP mRNA (PMID 32152650)
- Cyclosporine inhibits the reaction [cobaltous chloride results in increased secretion of VEGFA protein] (PMID 16682453)
- cobaltous chloride inhibits the reaction [Cyclosporine results in increased expression of VIM protein] (PMID 22343435)

Effects on cell and tissue processes:
- [PFKM protein mutant form results in increased susceptibility to [Cyclosporine co-treated with Amiodarone]] which results in increased adipose tissue development, in Thigh, Muscles (PMID 30792690)
- [PFKM protein mutant form results in increased susceptibility to [Cyclosporine co-treated with Amiodarone]] which results in increased adipose tissue development, in Leg, Muscles (PMID 30792690)
- Cyclosporine results in decreased aerobic electron transport chain, in Monocytes, Cell Line, Tumor (PMID 28013001)
- Cyclosporine inhibits the reaction [[Palmitic Acid results in increased aggresome assembly] which affects the localization of ATF4 protein], in Granulosa Cells, Cell Line, Tumor, Mitochondria (PMID 40023272)
- Cyclosporine inhibits the reaction [CD2 protein results in increased apoptotic DNA fragmentation], in Hybridomas, Cells, Cultured (PMID 1705513)
- Cyclosporine inhibits the reaction [FAS protein results in increased apoptotic DNA fragmentation], in Hepatocytes (PMID 15548389)
- Cyclosporine results in increased apoptotic DNA fragmentation, in Mesangial Cells, Cells, Cultured (PMID 10760090)
- Cyclosporine results in increased apoptotic DNA fragmentation, in Human Umbilical Vein Endothelial Cells (PMID 10760090)
- Cyclosporine results in increased apoptotic DNA fragmentation, in Kidney Tubules, Epithelial Cells, Cells, Cultured (PMID 10760090)
- Cyclosporine inhibits the reaction [arsenite results in increased apoptotic nuclear changes], in U937 Cells, Cell Nucleus (PMID 35964836)
- cobaltous chloride inhibits the reaction [Cyclosporine results in increased apoptotic process], in Kidney, Cell Line, Tumor (PMID 22343435)
- Cycloheximide inhibits the reaction [Cyclosporine results in increased apoptotic process], in Mesangial Cells, Cells, Cultured (PMID 10760090)
- Cycloheximide inhibits the reaction [Cyclosporine results in increased apoptotic process], in Human Umbilical Vein Endothelial Cells (PMID 10760090)
- Cycloheximide inhibits the reaction [Cyclosporine results in increased apoptotic process], in Kidney Tubules, Epithelial Cells, Cells, Cultured (PMID 10760090)
- Cyclosporine inhibits the reaction [3-oxo-29-noroleana-1,9(11),12-trien-2,20-dicarbonitrile results in increased apoptotic process], in Liver, Cell Line, Tumor (PMID 24036456)
- Cyclosporine inhibits the reaction [Capsaicin results in increased apoptotic process], in Jurkat Cells (PMID 9580328)
- Cyclosporine inhibits the reaction [Capsaicin results in increased apoptotic process], in Kidney, Cells (PMID 14550768)
- Cyclosporine inhibits the reaction [Capsaicin results in increased apoptotic process], in B-Lymphocytes, Cell Line (PMID 8891335)
- Cyclosporine inhibits the reaction [CD2 protein results in increased apoptotic process], in Hybridomas, Cells, Cultured (PMID 1705513)
- Cyclosporine inhibits the reaction [Chloroquine results in increased apoptotic process], in B-Lymphocytes, Cell Line (PMID 8891335)
- Cyclosporine inhibits the reaction [Cocaine results in increased apoptotic process], in Coronary Vessels, Endothelial Cells, Cells, Cultured (PMID 10774788)
- Cyclosporine inhibits the reaction [cyanoginosin LR results in increased apoptotic process], in HEK293 Cells (PMID 17369605)
- Cyclosporine inhibits the reaction [dihydrocapsaicin results in increased apoptotic process], in B-Lymphocytes, Cell Line (PMID 8891335)
- Cyclosporine inhibits the reaction [esculetin results in increased apoptotic process], in Stomach, Cell Line, Tumor (PMID 26388407)
- Cyclosporine inhibits the reaction [FAS protein results in increased apoptotic process], in Hepatocytes (PMID 15548389)
- Cyclosporine inhibits the reaction [FAS protein results in increased apoptotic process], in Keratinocytes, Cells, Cultured (PMID 11692113)
- Cyclosporine inhibits the reaction [HIV Envelope Protein gp120 results in increased apoptotic process], in Cells, Cultured, Th1 Cells (PMID 9247148)
- Cyclosporine inhibits the reaction [kaempferol inhibits the reaction [Rotenone results in increased apoptotic process]], in Neurons, Cell Line, Tumor (PMID 20594614)
- Cyclosporine inhibits the reaction [Mimosine results in increased apoptotic process], in U937 Cells (PMID 18058236)
- Cyclosporine inhibits the reaction [Penicillamine results in increased apoptotic process], in Skin, Cell Line, Tumor (PMID 22843330)
- Cyclosporine inhibits the reaction [resiniferatoxin results in increased apoptotic process], in B-Lymphocytes, Cell Line (PMID 8891335)
- Cyclosporine inhibits the reaction [sulindac sulfide results in increased apoptotic process], in Colon, Cell Line, Tumor (PMID 15754004)
- Cyclosporine inhibits the reaction [Thapsigargin results in increased apoptotic process], in Neurons, Cell Line, Tumor (PMID 12871656)
- Cyclosporine inhibits the reaction [Tretinoin results in increased apoptotic process], in B-Lymphocytes, Cell Line (PMID 8891335)
- Cyclosporine results in increased apoptotic process, in Mesangial Cells, Cells, Cultured (PMID 10760090)
- Cyclosporine results in increased apoptotic process, in Human Umbilical Vein Endothelial Cells (PMID 10760090)
- Cyclosporine results in increased apoptotic process, in Kidney Tubules, Epithelial Cells, Cells, Cultured (PMID 10760090)
- Cyclosporine results in increased apoptotic process, in Blood, Leukocytes, Mononuclear (PMID 9667420)
- Cyclosporine results in increased apoptotic process, in Kidney, Cell Line, Tumor (PMID 22343435)
- Nitric Oxide affects the reaction [Cyclosporine results in increased apoptotic process], in Kidney, Cells, Cultured (PMID 10760090)
- Nitroprusside promotes the reaction [Cyclosporine results in increased apoptotic process], in Mesangial Cells, Cells, Cultured (PMID 10760090)
- Nitroprusside promotes the reaction [Cyclosporine results in increased apoptotic process], in Human Umbilical Vein Endothelial Cells (PMID 10760090)
- Nitroprusside promotes the reaction [Cyclosporine results in increased apoptotic process], in Kidney Tubules, Epithelial Cells, Cells, Cultured (PMID 10760090)
- NOS2 protein affects the reaction [Cyclosporine results in increased apoptotic process], in Kidney, Cells, Cultured (PMID 10760090)
- TP53 protein affects the reaction [Cyclosporine results in increased apoptotic process], in Kidney, Cells, Cultured (PMID 10760090)
- Cyclosporine affects ATP metabolic process, in Embryonic Stem Cells, Myocytes, Cardiac (PMID 34023961)
- Cyclosporine affects ATP metabolic process, in Hepatocytes, Cell Line, Transformed, Spheroids, Cellular (PMID 34762139)
- [Cyclosporine affects ATP metabolic process] which results in decreased abundance of Adenosine Triphosphate, in Hepatocytes, Cell Line, Transformed, Spheroids, Cellular (PMID 34762139)
- [Cyclosporine affects ATP metabolic process] which results in increased abundance of Adenosine Triphosphate, in Embryonic Stem Cells, Myocytes, Cardiac (PMID 34023961)
- Cyclosporine inhibits the reaction [[bisphenol F affects ATP metabolic process] which results in decreased abundance of Adenosine Triphosphate], in Embryonic Stem Cells, Myocytes, Cardiac (PMID 34023961)
- Cyclosporine inhibits the reaction [sodium arsenite results in increased ATP metabolic process], in U937 Cells (PMID 28703385)
- Cyclosporine inhibits the reaction [[sodium arsenite results in increased ATP metabolic process] which results in decreased abundance of Adenosine Triphosphate], in U937 Cells (PMID 28703385)
- Cyclosporine inhibits the reaction [9-bromo-5-(4,5-dimethoxy-1,3-dihydroisobenzofuran-1-yl)-4-methoxy-6-methyl-5,6,7,8-tetrahydro-(1,3)-dioxolo(4,5-g)isoquinoline results in increased autophagosome assembly], in Prostate, Cell Line, Tumor (PMID 20404319)
- Cyclosporine affects the reaction [[[Glycochenodeoxycholic Acid co-treated with Deoxycholic Acid co-treated with Chenodeoxycholic Acid co-treated with Glycodeoxycholic Acid co-treated with Glycocholic Acid] affects bile acid metabolic process] which affects the abundance of Chenodeoxycholic Acid], in Hepatocytes, Cell Line (PMID 32152650)
- Cyclosporine affects the reaction [[[Glycochenodeoxycholic Acid co-treated with Deoxycholic Acid co-treated with Chenodeoxycholic Acid co-treated with Glycodeoxycholic Acid co-treated with Glycocholic Acid] affects bile acid metabolic process] which affects the abundance of Deoxycholic Acid], in Hepatocytes, Cell Line (PMID 32152650)
- Cyclosporine affects the reaction [[[Glycochenodeoxycholic Acid co-treated with Deoxycholic Acid co-treated with Chenodeoxycholic Acid co-treated with Glycodeoxycholic Acid co-treated with Glycocholic Acid] affects bile acid metabolic process] which affects the abundance of Glycochenodeoxycholic Acid], in Hepatocytes, Cell Line (PMID 32152650)
- Cyclosporine affects the reaction [[[Glycochenodeoxycholic Acid co-treated with Deoxycholic Acid co-treated with Chenodeoxycholic Acid co-treated with Glycodeoxycholic Acid co-treated with Glycocholic Acid] affects bile acid metabolic process] which affects the abundance of Glycodeoxycholic Acid], in Hepatocytes, Cell Line (PMID 32152650)
- Cyclosporine results in decreased calcium-mediated signaling, in T-Lymphocytes, Cells, Cultured (PMID 10528133)
- [Cyclosporine co-treated with Doxorubicin] results in decreased cell cycle, in Larynx, Cell Line, Tumor (PMID 7579561)
- Cyclosporine inhibits the reaction [Diclofenac results in increased cell death], in Hepatocytes, Cell Line, Transformed (PMID 18191430)
- Cyclosporine inhibits the reaction [fisetin results in increased cell death], in Tongue, Cell Line, Tumor (PMID 28181380)
- Cyclosporine inhibits the reaction [Resveratrol results in increased cell death], in Human Umbilical Vein Endothelial Cells, Cells, Cultured (PMID 25656643)
- Cyclosporine inhibits the reaction [tert-Butylhydroperoxide results in increased cell death], in KB Cells (PMID 11527970)
- Cyclosporine inhibits the reaction [tert-Butylhydroperoxide results in increased cell death], in U937 Cells (PMID 11527970)
- Cyclosporine results in increased cell death, in Macrophages, Cells, Cultured (PMID 16796720)
- Cyclosporine results in increased cell death, in Hep G2 Cells (PMID 40024757)
- [Cyclosporine results in increased cell death] which results in increased lactate dehydrogenase activity, in Hep G2 Cells, Extracellular Fluid (PMID 40024757)
- [Cyclosporine results in increased susceptibility to Daunorubicin] which results in increased cell death, in Larynx, Cell Line, Tumor (PMID 7579561)
- [Cyclosporine results in increased susceptibility to Doxorubicin] which results in increased cell death, in Larynx, Cell Line, Tumor (PMID 7579561)
- [Cyclosporine results in increased susceptibility to Epirubicin] which results in increased cell death, in Larynx, Cell Line, Tumor (PMID 7579561)
- [Cyclosporine results in increased susceptibility to pirarubicin] which results in increased cell death, in Larynx, Cell Line, Tumor (PMID 7579561)
- Cyclosporine results in decreased cell growth, in Kidney Tubules, Proximal, Epithelial Cells, Cell Line (PMID 29309803)
- Cyclosporine results in decreased cell growth, in Kidney Tubules, Proximal, Cell Line, Transformed (PMID 29309803)
- Cyclosporine inhibits the reaction [CD2 protein results in increased cell population proliferation], in T-Lymphocytes (PMID 1705513)
- Cyclosporine inhibits the reaction [[Ionomycin co-treated with Tetradecanoylphorbol Acetate] results in increased cell population proliferation], in Blood, Leukocytes, Mononuclear (PMID 8586487)
- Cyclosporine inhibits the reaction [Ionomycin results in increased cell population proliferation], in Blood, Leukocytes, Mononuclear (PMID 8586487)
- Cyclosporine inhibits the reaction [[PDGFB protein binds to PDGFB protein] which results in increased cell population proliferation], in Orbit, Fibroblasts, Cells, Cultured (PMID 38729283)
- Cyclosporine inhibits the reaction [[Tetradecanoylphorbol Acetate co-treated with Ionomycin] results in increased cell population proliferation], in T-Lymphocytes, Cells, Cultured (PMID 10528133)
- Cyclosporine inhibits the reaction [Tetradecanoylphorbol Acetate results in increased cell population proliferation], in Blood, Leukocytes, Mononuclear (PMID 8586487)
- Cyclosporine promotes the reaction [Cantharidin results in decreased cell population proliferation], in Skin, Cell Line, Tumor (PMID 27113412)
- Cyclosporine promotes the reaction [Chloroquine results in decreased cell population proliferation], in T-Lymphocytes (PMID 7554381)
- Cyclosporine results in decreased cell population proliferation, in T-Lymphocytes, Cells, Cultured (PMID 17962511)
- Cyclosporine results in decreased cell population proliferation, in T-Lymphocytes (PMID 12296857)
- Cyclosporine results in decreased cell population proliferation, in Orbit, Fibroblasts, Cells, Cultured (PMID 38729283)
- Dasatinib promotes the reaction [Cyclosporine results in decreased cell population proliferation], in T-Lymphocytes, Cells, Cultured (PMID 17962511)
- [tert-Butylhydroperoxide co-treated with Cyclosporine] results in decreased cell population proliferation, in U937 Cells (PMID 10486581)
- 4-(2-phenyl-5,7-bis(trifluoromethyl)pyrazolo(1,5-a)pyrimidin-3-yl)phenol promotes the reaction [Cyclosporine inhibits the reaction [bisphenol F affects cellular calcium ion homeostasis]], in Embryonic Stem Cells, Myocytes, Cardiac (PMID 34023961)
- Cyclosporine inhibits the reaction [bisphenol F affects cellular calcium ion homeostasis], in Embryonic Stem Cells, Myocytes, Cardiac (PMID 34023961)
- Cyclosporine promotes the reaction [4-(2-phenyl-5,7-bis(trifluoromethyl)pyrazolo(1,5-a)pyrimidin-3-yl)phenol inhibits the reaction [bisphenol F affects cellular calcium ion homeostasis]], in Embryonic Stem Cells, Myocytes, Cardiac (PMID 34023961)
- Cyclosporine inhibits the reaction [arsenite results in decreased cellular metabolic process], in U937 Cells (PMID 35964836)
- Cyclosporine inhibits the reaction [[Cadmium Chloride results in increased abundance of Cadmium] which results in decreased cellular metabolic process], in Kidney Tubules, Proximal, Cell Line, Transformed (PMID 30804470)
- Cyclosporine inhibits the reaction [erastin results in decreased cellular metabolic process], in Kidney Tubules, Proximal, Cell Line, Transformed (PMID 30804470)
- Cyclosporine inhibits the reaction [evodiamine results in decreased cellular metabolic process], in Stomach, Cell Line, Tumor (PMID 34808100)
- Cyclosporine promotes the reaction [2-(4-iodo-2,5-dimethoxyphenyl)-N-(2-methoxybenzyl)ethanamine results in decreased cellular metabolic process], in Neurons, Cell Line, Tumor (PMID 39956257)
- Cyclosporine promotes the reaction [4-iodo-2,5-dimethoxy-beta-phenethylamine results in decreased cellular metabolic process], in Neurons, Cell Line, Tumor (PMID 39956257)
- Cyclosporine results in decreased cellular metabolic process, in Brain, Endothelial Cells, Cells, Cultured (PMID 33631201)
- Cyclosporine results in decreased cellular metabolic process, in HEK293 Cells (PMID 35033536)
- Cyclosporine results in decreased cellular metabolic process, in Hepatocytes, Cell Line, Transformed, Spheroids, Cellular (PMID 34762139)
- Cyclosporine results in decreased cellular metabolic process, in Hepatocytes, Spheroids, Cellular (PMID 34681664)
- Cyclosporine results in decreased cellular metabolic process, in Orbit, Fibroblasts, Cells, Cultured (PMID 38729283)
- [Cyclosporine results in decreased cellular metabolic process] which results in decreased abundance of Adenosine Triphosphate, in Hepatocytes, Spheroids, Cellular (PMID 34681664)
- [Cyclosporine results in increased susceptibility to Doxorubicin] which results in decreased cellular metabolic process, in Ovary, Cell Line, Tumor (PMID 34856211)
- [Cyclosporine results in increased susceptibility to Paclitaxel] which results in decreased cellular metabolic process, in Ovary, Cell Line, Tumor (PMID 34856211)
- [[PDGFB protein binds to PDGFB protein] which co-treated with Cyclosporine] results in decreased cellular metabolic process, in Orbit, Fibroblasts, Cells, Cultured (PMID 38729283)
- Cyclosporine affects cholesterol efflux, in Liver, Cell Line, Tumor, Extracellular Fluid (PMID 32253466)
- [Cyclosporine affects cholesterol efflux] which results in increased secretion of Cholesterol, in Liver, Cell Line, Tumor, Extracellular Fluid (PMID 32253466)
- Cyclosporine inhibits the reaction [sodium arsenite results in increased DNA catabolic process, endonucleolytic], in U937 Cells (PMID 28703385)
- Cyclosporine inhibits the reaction [sodium arsenite results in increased DNA catabolic process, endonucleolytic], in MCF-7 Cells (PMID 28703385)
- Cyclosporine inhibits the reaction [sodium arsenite results in increased DNA catabolic process, endonucleolytic], in Keratinocytes, Cell Line (PMID 28703385)
- Cyclosporine results in decreased DNA replication, in Kidney Tubules, Proximal, Epithelial Cells, Cell Line (PMID 29309803)
- Cyclosporine results in decreased DNA replication, in Kidney Tubules, Proximal, Cell Line, Transformed (PMID 29309803)
- Cyclosporine results in increased fatty acid transport, in Hepatocytes, Cell Line (PMID 28903485)
- Cyclosporine results in decreased glomerular filtration, in Kidney (PMID 3458551, 7543625)
- Cyclosporine inhibits the reaction [INS protein results in increased glucose import], in Subcutaneous Fat, Abdominal, Adipocytes (PMID 29380240)
- Cyclosporine results in decreased glucose import, in Subcutaneous Fat, Abdominal, Adipocytes (PMID 29380240)
- [Cyclosporine results in decreased activity of GSR protein] which results in decreased glutathione biosynthetic process, in Epithelial Cells (PMID 25418342)
- Cyclosporine results in decreased glycosphingolipid biosynthetic process, in Astrocytes, Cell Line, Tumor (PMID 14662772)
- Cyclosporine results in decreased glycosphingolipid biosynthetic process, in Larynx, Epithelial Cells, Cell Line, Tumor (PMID 14662772)
- Cyclosporine results in decreased glycosphingolipid biosynthetic process, in Meninges, Cell Line, Tumor (PMID 14662772)
- Cyclosporine results in decreased glycosphingolipid biosynthetic process, in B-Lymphocytes, Cell Line, Tumor (PMID 14662772)
- Cyclosporine results in decreased glycosphingolipid biosynthetic process, in Ovary, Cell Line, Tumor (PMID 14662772)
- Cyclosporine results in decreased glycosphingolipid biosynthetic process, in Urinary Bladder, Cell Line, Tumor (PMID 14662772)
- Cyclosporine results in decreased glycosphingolipid biosynthetic process, in Jurkat Cells (PMID 14662772)
- [Cyclosporine results in decreased glycosphingolipid biosynthetic process] which results in decreased abundance of globotriaosylceramide, in Astrocytes, Cell Line, Tumor (PMID 14662772)
- [Cyclosporine results in decreased glycosphingolipid biosynthetic process] which results in decreased abundance of globotriaosylceramide, in Larynx, Epithelial Cells, Cell Line, Tumor (PMID 14662772)
- [Cyclosporine results in decreased glycosphingolipid biosynthetic process] which results in decreased abundance of globotriaosylceramide, in Meninges, Cell Line, Tumor (PMID 14662772)
- [Cyclosporine results in decreased glycosphingolipid biosynthetic process] which results in decreased abundance of globotriaosylceramide, in B-Lymphocytes, Cell Line, Tumor (PMID 14662772)
- [Cyclosporine results in decreased glycosphingolipid biosynthetic process] which results in decreased abundance of globotriaosylceramide, in Ovary, Cell Line, Tumor (PMID 14662772)
- [Cyclosporine results in decreased glycosphingolipid biosynthetic process] which results in decreased abundance of globotriaosylceramide, in Urinary Bladder, Cell Line, Tumor (PMID 14662772)
- [Cyclosporine results in decreased glycosphingolipid biosynthetic process] which results in decreased abundance of Glucosylceramides, in Astrocytes, Cell Line, Tumor (PMID 14662772)
